Organism: Mus musculus

Receptors in cell-cell communication lists:
Pdcd1 (Programmed cell death protein 1): listed by CellChatDB v2, CellTalkDB, ConnectomeDB2025, LIANA mouse consensus, NicheNet v1, OmniPath ligrecextra; PD-L1 signalling; cell-cell contact; stimulation; PMID 23954143, 23417675, 11015443, 18287011, 20587542, 29247197, 21422170, 26681673, 27618663, 21982860, 31757674, 12893276, 18841514, 31802034, 26602187, 12719480, 36657039, 12889478
Cd80 (T-lymphocyte activation antigen CD80): listed by Baccin 2020, CellTalkDB, ConnectomeDB2025, LIANA mouse consensus, NicheNet v1; membrane ligand; curators' verdict: correct; PMID 29871885, 28414296, 18173375, 17629517, 18585785, 20587542, 37036990, 24819296
Cd4 (T-cell surface glycoprotein CD4): listed by NicheNet v1; predicted

Ligand: Cd274
Protein name: Programmed cell death 1 ligand 1